Prg2: innate immunity interactions
Curated in InnateDB. Organism: Mus musculus.

- Prg2 interacts with Trim67 (physical association). two hybrid, PMID 22337885; anti tag coimmunoprecipitation, epithelial cell, embryonic kidney cell line, PMID 22337885